MNXR164974: reaction in the MetaNetX namespace

Reaction: a [histone H3] N6-methyl-L-lysine-27 (MNXM1089739) + formaldehyde (MNXM1364673) + CO2 (MNXM13) + succinate (MNXM25) = a [histone H3] N6,N6-dimethyl-L-lysine-27 (MNXM1089740) + 2-oxoglutarate (MNXM1368744) + O2 (MNXM735438)
Mass and charge balanced.
Compounds:
- a [histone H3] N6-methyl-L-lysine-27 (MNXM1089739; metacycM:Histone-H3-K27m1), C7H15N2O*2, charge 1, SMILES [*]N[C@@H](CCCC[NH2+]C)C([*])=O
- formaldehyde (MNXM1364673; chebi:16842), CH2O, charge 0, SMILES [H]C([H])=O
- CO2 (MNXM13; chebi:16526), CO2, charge 0, SMILES O=C=O
- succinate (MNXM25; chebi:30031), C4H4O4, charge -2, SMILES O=C([O-])CCC(=O)[O-]
- a [histone H3] N6,N6-dimethyl-L-lysine-27 (MNXM1089740; metacycM:Histone-H3-K27m2), C8H17N2O*2, charge 1, SMILES [*]N[C@@H](CCCC[NH+](C)C)C([*])=O
- 2-oxoglutarate (MNXM1368744; chebi:16810), C5H4O5, charge -2, SMILES O=C([O-])CCC(=O)C(=O)[O-]
- O2 (MNXM735438; chebi:15379), O2, charge 0, SMILES O=O

The same reaction in each source database:
- MetaCyc RXN-20630: a [histone H3] N6,N6-dimethyl-L-lysine-27 + 2-oxoglutarate + dioxygen => a [histone H3] N6-methyl-L-lysine-27 + formaldehyde + succinate + CO2
